ABHD14A-ACY1 (Homo sapiens): relations recorded in Comparative Toxicogenomics Database

ABHD14A-ACY1 is affected by 2,2',4,4'-Tetrabromodiphenyl ether [PMID 31326446]; 3,3',5,5'-tetrabromobisphenol A [PMID 31326446]; acrylamide [PMID 32763439]; cisplatin [PMID 27392435]; decabromodiphenyl ether [PMID 31326446]; doxorubicin [PMID 29803840].